Curated chemical-gene interactions, Comparative Toxicogenomics Database (part 3 of 5)
Organism: Mus musculus

- [diethyl phthalate co-treated with Diethylhexyl Phthalate co-treated with Dibutyl Phthalate co-treated with the compound co-treated with diisononyl phthalate co-treated with butylbenzyl phthalate] affects the expression of and affects the secretion of IFNG protein (PMID 38954831)
- [diethyl phthalate co-treated with Diethylhexyl Phthalate co-treated with Dibutyl Phthalate co-treated with the compound co-treated with diisononyl phthalate co-treated with butylbenzyl phthalate] results in decreased secretion of IGFBP2 protein (PMID 38954831)
- [diethyl phthalate co-treated with Diethylhexyl Phthalate co-treated with diisononyl phthalate co-treated with Dibutyl Phthalate co-treated with the compound co-treated with butylbenzyl phthalate] affects the expression of IGFBP5 mRNA (PMID 39150890)
- [diethyl phthalate co-treated with Diethylhexyl Phthalate co-treated with Dibutyl Phthalate co-treated with the compound co-treated with diisononyl phthalate co-treated with butylbenzyl phthalate] results in decreased secretion of IGFBP6 protein (PMID 38954831)
- [diethyl phthalate co-treated with Diethylhexyl Phthalate co-treated with diisononyl phthalate co-treated with Dibutyl Phthalate co-treated with the compound co-treated with butylbenzyl phthalate] affects the expression of IGTP mRNA (PMID 39150890)
- [diethyl phthalate co-treated with Diethylhexyl Phthalate co-treated with Dibutyl Phthalate co-treated with the compound co-treated with diisononyl phthalate co-treated with butylbenzyl phthalate] affects the expression of and affects the secretion of IL13 protein (PMID 38954831)
- [diethyl phthalate co-treated with Dibutyl Phthalate co-treated with the compound co-treated with Diethylhexyl Phthalate co-treated with butylbenzyl phthalate co-treated with diisononyl phthalate] results in increased expression of IL1B mRNA (PMID 37021957)
- [diethyl phthalate co-treated with Diethylhexyl Phthalate co-treated with diisononyl phthalate co-treated with Dibutyl Phthalate co-treated with the compound co-treated with butylbenzyl phthalate] affects the expression of INPP5J mRNA (PMID 39150890)
- [diethyl phthalate co-treated with Diethylhexyl Phthalate co-treated with diisononyl phthalate co-treated with Dibutyl Phthalate co-treated with the compound co-treated with butylbenzyl phthalate] affects the expression of IRF2BP2 mRNA (PMID 39150890)
- [diethyl phthalate co-treated with Diethylhexyl Phthalate co-treated with diisononyl phthalate co-treated with Dibutyl Phthalate co-treated with the compound co-treated with butylbenzyl phthalate] affects the expression of IRGM1 mRNA (PMID 39150890)
- [diethyl phthalate co-treated with Diethylhexyl Phthalate co-treated with diisononyl phthalate co-treated with Dibutyl Phthalate co-treated with the compound co-treated with butylbenzyl phthalate] affects the expression of IRGM2 mRNA (PMID 39150890)
- [diethyl phthalate co-treated with Diethylhexyl Phthalate co-treated with diisononyl phthalate co-treated with Dibutyl Phthalate co-treated with the compound co-treated with butylbenzyl phthalate] affects the expression of IRGQ mRNA (PMID 39150890)
- [diethyl phthalate co-treated with Diethylhexyl Phthalate co-treated with diisononyl phthalate co-treated with Dibutyl Phthalate co-treated with the compound co-treated with butylbenzyl phthalate] affects the expression of ISG15 mRNA (PMID 39150890)
- [diethyl phthalate co-treated with Diethylhexyl Phthalate co-treated with diisononyl phthalate co-treated with Dibutyl Phthalate co-treated with the compound co-treated with butylbenzyl phthalate] affects the expression of ITGA11 mRNA (PMID 39150890)
- [diethyl phthalate co-treated with Diethylhexyl Phthalate co-treated with diisononyl phthalate co-treated with Dibutyl Phthalate co-treated with the compound co-treated with butylbenzyl phthalate] affects the expression of ITGA2 mRNA (PMID 39150890)
- [diethyl phthalate co-treated with Diethylhexyl Phthalate co-treated with diisononyl phthalate co-treated with Dibutyl Phthalate co-treated with the compound co-treated with butylbenzyl phthalate] affects the expression of ITGA7 mRNA (PMID 39150890)
- [diethyl phthalate co-treated with Diethylhexyl Phthalate co-treated with diisononyl phthalate co-treated with Dibutyl Phthalate co-treated with the compound co-treated with butylbenzyl phthalate] affects the expression of ITGB3 mRNA (PMID 39150890)
- [diethyl phthalate co-treated with Diethylhexyl Phthalate co-treated with diisononyl phthalate co-treated with Dibutyl Phthalate co-treated with the compound co-treated with butylbenzyl phthalate] affects the expression of ITIH5 mRNA (PMID 39150890)
- [diethyl phthalate co-treated with Diethylhexyl Phthalate co-treated with diisononyl phthalate co-treated with Dibutyl Phthalate co-treated with the compound co-treated with butylbenzyl phthalate] affects the expression of ITPRIP mRNA (PMID 39150890)
- [diethyl phthalate co-treated with Diethylhexyl Phthalate co-treated with diisononyl phthalate co-treated with Dibutyl Phthalate co-treated with the compound co-treated with butylbenzyl phthalate] affects the expression of JAG1 mRNA (PMID 39150890)
- [diethyl phthalate co-treated with Diethylhexyl Phthalate co-treated with diisononyl phthalate co-treated with Dibutyl Phthalate co-treated with the compound co-treated with butylbenzyl phthalate] affects the expression of JUNB mRNA (PMID 39150890)
- [diethyl phthalate co-treated with Diethylhexyl Phthalate co-treated with diisononyl phthalate co-treated with Dibutyl Phthalate co-treated with the compound co-treated with butylbenzyl phthalate] affects the expression of KANK4 mRNA (PMID 39150890)
- [diethyl phthalate co-treated with Diethylhexyl Phthalate co-treated with diisononyl phthalate co-treated with Dibutyl Phthalate co-treated with the compound co-treated with butylbenzyl phthalate] affects the expression of KBTBD11 mRNA (PMID 39150890)
- [diethyl phthalate co-treated with Diethylhexyl Phthalate co-treated with diisononyl phthalate co-treated with Dibutyl Phthalate co-treated with the compound co-treated with butylbenzyl phthalate] affects the expression of KCTD10 mRNA (PMID 39150890)
- [diethyl phthalate co-treated with Diethylhexyl Phthalate co-treated with diisononyl phthalate co-treated with Dibutyl Phthalate co-treated with the compound co-treated with butylbenzyl phthalate] affects the expression of KCTD11 mRNA (PMID 39150890)
- [diethyl phthalate co-treated with Diethylhexyl Phthalate co-treated with diisononyl phthalate co-treated with Dibutyl Phthalate co-treated with the compound co-treated with butylbenzyl phthalate] affects the expression of KDELR3 mRNA (PMID 39150890)
- [diethyl phthalate co-treated with Diethylhexyl Phthalate co-treated with diisononyl phthalate co-treated with Dibutyl Phthalate co-treated with the compound co-treated with butylbenzyl phthalate] affects the expression of KIF5C mRNA (PMID 39150890)
- [diethyl phthalate co-treated with Diethylhexyl Phthalate co-treated with diisononyl phthalate co-treated with Dibutyl Phthalate co-treated with the compound co-treated with butylbenzyl phthalate] affects the expression of KLF11 mRNA (PMID 39150890)
- [diethyl phthalate co-treated with Diethylhexyl Phthalate co-treated with diisononyl phthalate co-treated with Dibutyl Phthalate co-treated with the compound co-treated with butylbenzyl phthalate] affects the expression of KMT5A mRNA (PMID 39150890)
- [diethyl phthalate co-treated with Diethylhexyl Phthalate co-treated with diisononyl phthalate co-treated with Dibutyl Phthalate co-treated with the compound co-treated with butylbenzyl phthalate] affects the expression of KRT18 mRNA (PMID 39150890)
- [diethyl phthalate co-treated with Diethylhexyl Phthalate co-treated with diisononyl phthalate co-treated with Dibutyl Phthalate co-treated with the compound co-treated with butylbenzyl phthalate] affects the expression of LAPTM5 mRNA (PMID 39150890)
- [diethyl phthalate co-treated with Diethylhexyl Phthalate co-treated with diisononyl phthalate co-treated with Dibutyl Phthalate co-treated with the compound co-treated with butylbenzyl phthalate] affects the expression of LATS2 mRNA (PMID 39150890)
- [diethyl phthalate co-treated with Diethylhexyl Phthalate co-treated with Dibutyl Phthalate co-treated with the compound co-treated with diisononyl phthalate co-treated with butylbenzyl phthalate] results in decreased secretion of LCN2 protein (PMID 38954831)
- [diethyl phthalate co-treated with Diethylhexyl Phthalate co-treated with Dibutyl Phthalate co-treated with the compound co-treated with diisononyl phthalate co-treated with butylbenzyl phthalate] results in decreased secretion of LEP protein (PMID 38954831)
- [diethyl phthalate co-treated with Diethylhexyl Phthalate co-treated with diisononyl phthalate co-treated with Dibutyl Phthalate co-treated with the compound co-treated with butylbenzyl phthalate] affects the expression of LGR4 mRNA (PMID 39150890)
- [diethyl phthalate co-treated with Diethylhexyl Phthalate co-treated with diisononyl phthalate co-treated with Dibutyl Phthalate co-treated with the compound co-treated with butylbenzyl phthalate] affects the expression of LGR6 mRNA (PMID 39150890)
- [diethyl phthalate co-treated with Dibutyl Phthalate co-treated with Diethylhexyl Phthalate co-treated with butylbenzyl phthalate co-treated with the compound co-treated with diisononyl phthalate] results in decreased secretion of LHB protein (PMID 37839492)
- [diethyl phthalate co-treated with Diethylhexyl Phthalate co-treated with diisononyl phthalate co-treated with Dibutyl Phthalate co-treated with the compound co-treated with butylbenzyl phthalate] affects the expression of LIPE mRNA (PMID 39150890)
- [diethyl phthalate co-treated with Diethylhexyl Phthalate co-treated with diisononyl phthalate co-treated with Dibutyl Phthalate co-treated with the compound co-treated with butylbenzyl phthalate] affects the expression of LPCAT1 mRNA (PMID 39150890)
- [diethyl phthalate co-treated with Diethylhexyl Phthalate co-treated with diisononyl phthalate co-treated with Dibutyl Phthalate co-treated with the compound co-treated with butylbenzyl phthalate] affects the expression of LPIN1 mRNA (PMID 39150890)
- [diethyl phthalate co-treated with Diethylhexyl Phthalate co-treated with Dibutyl Phthalate co-treated with diisononyl phthalate co-treated with the compound co-treated with butylbenzyl phthalate] results in increased expression of LPL mRNA (PMID 30768133)
- [diethyl phthalate co-treated with Diethylhexyl Phthalate co-treated with diisononyl phthalate co-treated with Dibutyl Phthalate co-treated with the compound co-treated with butylbenzyl phthalate] affects the expression of LPL mRNA (PMID 39150890)
- [diethyl phthalate co-treated with Diethylhexyl Phthalate co-treated with diisononyl phthalate co-treated with Dibutyl Phthalate co-treated with the compound co-treated with butylbenzyl phthalate] affects the expression of LRATD1 mRNA (PMID 39150890)
- [diethyl phthalate co-treated with Diethylhexyl Phthalate co-treated with diisononyl phthalate co-treated with Dibutyl Phthalate co-treated with the compound co-treated with butylbenzyl phthalate] affects the expression of LRG1 mRNA (PMID 39150890)
- [diethyl phthalate co-treated with Diethylhexyl Phthalate co-treated with diisononyl phthalate co-treated with Dibutyl Phthalate co-treated with the compound co-treated with butylbenzyl phthalate] affects the expression of LRTM2 mRNA (PMID 39150890)
- [diethyl phthalate co-treated with Diethylhexyl Phthalate co-treated with diisononyl phthalate co-treated with Dibutyl Phthalate co-treated with the compound co-treated with butylbenzyl phthalate] affects the expression of MAFK mRNA (PMID 39150890)
- [diethyl phthalate co-treated with Diethylhexyl Phthalate co-treated with diisononyl phthalate co-treated with Dibutyl Phthalate co-treated with the compound co-treated with butylbenzyl phthalate] affects the expression of MAGEE1 mRNA (PMID 39150890)
- [diethyl phthalate co-treated with Diethylhexyl Phthalate co-treated with diisononyl phthalate co-treated with Dibutyl Phthalate co-treated with the compound co-treated with butylbenzyl phthalate] affects the expression of MAP2 mRNA (PMID 39150890)
- [diethyl phthalate co-treated with Diethylhexyl Phthalate co-treated with diisononyl phthalate co-treated with Dibutyl Phthalate co-treated with the compound co-treated with butylbenzyl phthalate] affects the expression of MAPRE3 mRNA (PMID 39150890)
- [diethyl phthalate co-treated with Diethylhexyl Phthalate co-treated with diisononyl phthalate co-treated with Dibutyl Phthalate co-treated with the compound co-treated with butylbenzyl phthalate] affects the expression of MBOAT1 mRNA (PMID 39150890)
- [diethyl phthalate co-treated with Diethylhexyl Phthalate co-treated with diisononyl phthalate co-treated with Dibutyl Phthalate co-treated with the compound co-treated with butylbenzyl phthalate] affects the expression of MBOAT7 mRNA (PMID 39150890)
- [diethyl phthalate co-treated with Diethylhexyl Phthalate co-treated with diisononyl phthalate co-treated with Dibutyl Phthalate co-treated with the compound co-treated with butylbenzyl phthalate] affects the expression of MCCC1 mRNA (PMID 39150890)
- [diethyl phthalate co-treated with Diethylhexyl Phthalate co-treated with diisononyl phthalate co-treated with Dibutyl Phthalate co-treated with the compound co-treated with butylbenzyl phthalate] affects the expression of ME3 mRNA (PMID 39150890)
- [diethyl phthalate co-treated with Diethylhexyl Phthalate co-treated with diisononyl phthalate co-treated with Dibutyl Phthalate co-treated with the compound co-treated with butylbenzyl phthalate] affects the expression of MEX3B mRNA (PMID 39150890)
- [diethyl phthalate co-treated with Diethylhexyl Phthalate co-treated with diisononyl phthalate co-treated with Dibutyl Phthalate co-treated with the compound co-treated with butylbenzyl phthalate] affects the expression of MFSD4A mRNA (PMID 39150890)
- [diethyl phthalate co-treated with Diethylhexyl Phthalate co-treated with diisononyl phthalate co-treated with Dibutyl Phthalate co-treated with the compound co-treated with butylbenzyl phthalate] results in increased expression of MGLL mRNA (PMID 39150890)
- [diethyl phthalate co-treated with Diethylhexyl Phthalate co-treated with diisononyl phthalate co-treated with Dibutyl Phthalate co-treated with the compound co-treated with butylbenzyl phthalate] affects the expression of MGST1 mRNA (PMID 39150890)
- [diethyl phthalate co-treated with Diethylhexyl Phthalate co-treated with diisononyl phthalate co-treated with Dibutyl Phthalate co-treated with the compound co-treated with butylbenzyl phthalate] results in increased expression of MKI67 protein (PMID 40323316)
- [diethyl phthalate co-treated with Diethylhexyl Phthalate co-treated with diisononyl phthalate co-treated with Dibutyl Phthalate co-treated with the compound co-treated with butylbenzyl phthalate] affects the expression of MLXIPL mRNA (PMID 39150890)
- [diethyl phthalate co-treated with Diethylhexyl Phthalate co-treated with diisononyl phthalate co-treated with Dibutyl Phthalate co-treated with the compound co-treated with butylbenzyl phthalate] affects the expression of MME mRNA (PMID 39150890)
- [diethyl phthalate co-treated with Diethylhexyl Phthalate co-treated with diisononyl phthalate co-treated with Dibutyl Phthalate co-treated with the compound co-treated with butylbenzyl phthalate] affects the expression of MPP2 mRNA (PMID 39150890)
- [diethyl phthalate co-treated with Diethylhexyl Phthalate co-treated with diisononyl phthalate co-treated with Dibutyl Phthalate co-treated with the compound co-treated with butylbenzyl phthalate] affects the expression of MPZL2 mRNA (PMID 39150890)
- [diethyl phthalate co-treated with Diethylhexyl Phthalate co-treated with diisononyl phthalate co-treated with Dibutyl Phthalate co-treated with the compound co-treated with butylbenzyl phthalate] affects the expression of MRGBP mRNA (PMID 39150890)
- [diethyl phthalate co-treated with Diethylhexyl Phthalate co-treated with diisononyl phthalate co-treated with Dibutyl Phthalate co-treated with the compound co-treated with butylbenzyl phthalate] affects the expression of MRPL1 mRNA (PMID 39150890)
- [diethyl phthalate co-treated with Diethylhexyl Phthalate co-treated with diisononyl phthalate co-treated with Dibutyl Phthalate co-treated with the compound co-treated with butylbenzyl phthalate] affects the expression of MTSS2 mRNA (PMID 39150890)
- [diethyl phthalate co-treated with Diethylhexyl Phthalate co-treated with diisononyl phthalate co-treated with Dibutyl Phthalate co-treated with the compound co-treated with butylbenzyl phthalate] affects the expression of MTUS1 mRNA (PMID 39150890)
- [diethyl phthalate co-treated with Diethylhexyl Phthalate co-treated with diisononyl phthalate co-treated with Dibutyl Phthalate co-treated with the compound co-treated with butylbenzyl phthalate] results in increased expression of MUC1 mRNA (PMID 40323316)
- [diethyl phthalate co-treated with Diethylhexyl Phthalate co-treated with diisononyl phthalate co-treated with Dibutyl Phthalate co-treated with the compound co-treated with butylbenzyl phthalate] affects the expression of MYO10 mRNA (PMID 39150890)
- [diethyl phthalate co-treated with Diethylhexyl Phthalate co-treated with diisononyl phthalate co-treated with Dibutyl Phthalate co-treated with the compound co-treated with butylbenzyl phthalate] affects the expression of NAB2 mRNA (PMID 39150890)
- [diethyl phthalate co-treated with Diethylhexyl Phthalate co-treated with diisononyl phthalate co-treated with Dibutyl Phthalate co-treated with the compound co-treated with butylbenzyl phthalate] affects the expression of NACAD mRNA (PMID 39150890)
- [diethyl phthalate co-treated with Diethylhexyl Phthalate co-treated with diisononyl phthalate co-treated with Dibutyl Phthalate co-treated with the compound co-treated with butylbenzyl phthalate] affects the expression of NAIP1 mRNA (PMID 39150890)
- [diethyl phthalate co-treated with Diethylhexyl Phthalate co-treated with diisononyl phthalate co-treated with Dibutyl Phthalate co-treated with the compound co-treated with butylbenzyl phthalate] affects the expression of NCALD mRNA (PMID 39150890)
- [diethyl phthalate co-treated with Diethylhexyl Phthalate co-treated with diisononyl phthalate co-treated with Dibutyl Phthalate co-treated with the compound co-treated with butylbenzyl phthalate] affects the expression of NCEH1 mRNA (PMID 39150890)
- [diethyl phthalate co-treated with Diethylhexyl Phthalate co-treated with diisononyl phthalate co-treated with Dibutyl Phthalate co-treated with the compound co-treated with butylbenzyl phthalate] affects the expression of NCS1 mRNA (PMID 39150890)
- [diethyl phthalate co-treated with Diethylhexyl Phthalate co-treated with diisononyl phthalate co-treated with Dibutyl Phthalate co-treated with the compound co-treated with butylbenzyl phthalate] affects the expression of NDN mRNA (PMID 39150890)
- [diethyl phthalate co-treated with Diethylhexyl Phthalate co-treated with diisononyl phthalate co-treated with Dibutyl Phthalate co-treated with the compound co-treated with butylbenzyl phthalate] affects the expression of NDUFS1 mRNA (PMID 39150890)
- [diethyl phthalate co-treated with Dibutyl Phthalate co-treated with the compound co-treated with Diethylhexyl Phthalate co-treated with butylbenzyl phthalate co-treated with diisononyl phthalate] results in increased expression of NFE2L2 mRNA (PMID 37021957)
- [diethyl phthalate co-treated with Diethylhexyl Phthalate co-treated with diisononyl phthalate co-treated with Dibutyl Phthalate co-treated with the compound co-treated with butylbenzyl phthalate] affects the expression of NFE2L2 mRNA (PMID 39150890)
- [diethyl phthalate co-treated with Diethylhexyl Phthalate co-treated with diisononyl phthalate co-treated with Dibutyl Phthalate co-treated with the compound co-treated with butylbenzyl phthalate] affects the expression of NFE2L3 mRNA (PMID 39150890)
- [diethyl phthalate co-treated with Diethylhexyl Phthalate co-treated with diisononyl phthalate co-treated with Dibutyl Phthalate co-treated with the compound co-treated with butylbenzyl phthalate] affects the expression of NMRK1 mRNA (PMID 39150890)
- [diethyl phthalate co-treated with Diethylhexyl Phthalate co-treated with diisononyl phthalate co-treated with Dibutyl Phthalate co-treated with the compound co-treated with butylbenzyl phthalate] affects the expression of NNAT mRNA (PMID 39150890)
- [diethyl phthalate co-treated with Diethylhexyl Phthalate co-treated with diisononyl phthalate co-treated with Dibutyl Phthalate co-treated with the compound co-treated with butylbenzyl phthalate] affects the expression of NOL4 mRNA (PMID 39150890)
- [diethyl phthalate co-treated with Diethylhexyl Phthalate co-treated with diisononyl phthalate co-treated with Dibutyl Phthalate co-treated with the compound co-treated with butylbenzyl phthalate] affects the expression of NOS2 mRNA (PMID 39150890)
- [diethyl phthalate co-treated with Diethylhexyl Phthalate co-treated with diisononyl phthalate co-treated with Dibutyl Phthalate co-treated with the compound co-treated with butylbenzyl phthalate] affects the expression of NOTCH4 mRNA (PMID 39150890)
- [diethyl phthalate co-treated with Diethylhexyl Phthalate co-treated with diisononyl phthalate co-treated with Dibutyl Phthalate co-treated with the compound co-treated with butylbenzyl phthalate] affects the expression of NPL mRNA (PMID 39150890)
- [diethyl phthalate co-treated with Diethylhexyl Phthalate co-treated with diisononyl phthalate co-treated with Dibutyl Phthalate co-treated with the compound co-treated with butylbenzyl phthalate] affects the expression of NR1H4 mRNA (PMID 39150890)
- [diethyl phthalate co-treated with Diethylhexyl Phthalate co-treated with diisononyl phthalate co-treated with Dibutyl Phthalate co-treated with the compound co-treated with butylbenzyl phthalate] affects the expression of NR4A1 mRNA (PMID 39150890)
- [diethyl phthalate co-treated with Diethylhexyl Phthalate co-treated with diisononyl phthalate co-treated with Dibutyl Phthalate co-treated with the compound co-treated with butylbenzyl phthalate] affects the expression of NR4A2 mRNA (PMID 39150890)
- [diethyl phthalate co-treated with Diethylhexyl Phthalate co-treated with diisononyl phthalate co-treated with Dibutyl Phthalate co-treated with the compound co-treated with butylbenzyl phthalate] affects the expression of NR4A3 mRNA (PMID 39150890)
- [diethyl phthalate co-treated with Diethylhexyl Phthalate co-treated with diisononyl phthalate co-treated with Dibutyl Phthalate co-treated with the compound co-treated with butylbenzyl phthalate] affects the expression of NRBP2 mRNA (PMID 39150890)
- [diethyl phthalate co-treated with Diethylhexyl Phthalate co-treated with diisononyl phthalate co-treated with Dibutyl Phthalate co-treated with the compound co-treated with butylbenzyl phthalate] affects the expression of NSG1 mRNA (PMID 39150890)
- [diethyl phthalate co-treated with Diethylhexyl Phthalate co-treated with diisononyl phthalate co-treated with Dibutyl Phthalate co-treated with the compound co-treated with butylbenzyl phthalate] affects the expression of NTN4 mRNA (PMID 39150890)
- [diethyl phthalate co-treated with Diethylhexyl Phthalate co-treated with diisononyl phthalate co-treated with Dibutyl Phthalate co-treated with the compound co-treated with butylbenzyl phthalate] affects the expression of NUP210 mRNA (PMID 39150890)
- [diethyl phthalate co-treated with Diethylhexyl Phthalate co-treated with diisononyl phthalate co-treated with Dibutyl Phthalate co-treated with the compound co-treated with butylbenzyl phthalate] affects the expression of NXF3 mRNA (PMID 39150890)
- [diethyl phthalate co-treated with Diethylhexyl Phthalate co-treated with diisononyl phthalate co-treated with Dibutyl Phthalate co-treated with the compound co-treated with butylbenzyl phthalate] affects the expression of OLFML3 mRNA (PMID 39150890)
- [diethyl phthalate co-treated with Diethylhexyl Phthalate co-treated with diisononyl phthalate co-treated with Dibutyl Phthalate co-treated with the compound co-treated with butylbenzyl phthalate] affects the expression of OPRL1 mRNA (PMID 39150890)
- [diethyl phthalate co-treated with Diethylhexyl Phthalate co-treated with diisononyl phthalate co-treated with Dibutyl Phthalate co-treated with the compound co-treated with butylbenzyl phthalate] affects the expression of OR5M3B mRNA (PMID 39150890)
- [diethyl phthalate co-treated with Diethylhexyl Phthalate co-treated with diisononyl phthalate co-treated with Dibutyl Phthalate co-treated with the compound co-treated with butylbenzyl phthalate] affects the expression of OR6C69B mRNA (PMID 39150890)
- [diethyl phthalate co-treated with Diethylhexyl Phthalate co-treated with diisononyl phthalate co-treated with Dibutyl Phthalate co-treated with the compound co-treated with butylbenzyl phthalate] affects the expression of OSGIN2 mRNA (PMID 39150890)
- [diethyl phthalate co-treated with Diethylhexyl Phthalate co-treated with diisononyl phthalate co-treated with Dibutyl Phthalate co-treated with the compound co-treated with butylbenzyl phthalate] affects the expression of P4HA2 mRNA (PMID 39150890)
- [diethyl phthalate co-treated with Diethylhexyl Phthalate co-treated with diisononyl phthalate co-treated with Dibutyl Phthalate co-treated with the compound co-treated with butylbenzyl phthalate] affects the expression of PALMD mRNA (PMID 39150890)
- [diethyl phthalate co-treated with Diethylhexyl Phthalate co-treated with diisononyl phthalate co-treated with Dibutyl Phthalate co-treated with the compound co-treated with butylbenzyl phthalate] affects the expression of PAPSS2 mRNA (PMID 39150890)
- [diethyl phthalate co-treated with Diethylhexyl Phthalate co-treated with diisononyl phthalate co-treated with Dibutyl Phthalate co-treated with the compound co-treated with butylbenzyl phthalate] results in increased expression of PBX3 mRNA (PMID 40323316)
- [diethyl phthalate co-treated with Diethylhexyl Phthalate co-treated with diisononyl phthalate co-treated with Dibutyl Phthalate co-treated with the compound co-treated with butylbenzyl phthalate] affects the expression of PCCA mRNA (PMID 39150890)
- [diethyl phthalate co-treated with Diethylhexyl Phthalate co-treated with diisononyl phthalate co-treated with Dibutyl Phthalate co-treated with the compound co-treated with butylbenzyl phthalate] affects the expression of PCDHGA11 mRNA (PMID 39150890)
- [diethyl phthalate co-treated with Diethylhexyl Phthalate co-treated with diisononyl phthalate co-treated with Dibutyl Phthalate co-treated with the compound co-treated with butylbenzyl phthalate] affects the expression of PCSK1N mRNA (PMID 39150890)
- [diethyl phthalate co-treated with Diethylhexyl Phthalate co-treated with diisononyl phthalate co-treated with Dibutyl Phthalate co-treated with the compound co-treated with butylbenzyl phthalate] affects the expression of PCSK2 mRNA (PMID 39150890)
- [diethyl phthalate co-treated with Diethylhexyl Phthalate co-treated with diisononyl phthalate co-treated with Dibutyl Phthalate co-treated with the compound co-treated with butylbenzyl phthalate] affects the expression of PCSK5 mRNA (PMID 39150890)
- [diethyl phthalate co-treated with Diethylhexyl Phthalate co-treated with Dibutyl Phthalate co-treated with the compound co-treated with diisononyl phthalate co-treated with butylbenzyl phthalate] results in decreased secretion of PCSK9 protein (PMID 38954831)
- [diethyl phthalate co-treated with Diethylhexyl Phthalate co-treated with diisononyl phthalate co-treated with Dibutyl Phthalate co-treated with the compound co-treated with butylbenzyl phthalate] affects the expression of PCYT1A mRNA (PMID 39150890)
- [diethyl phthalate co-treated with Diethylhexyl Phthalate co-treated with diisononyl phthalate co-treated with Dibutyl Phthalate co-treated with the compound co-treated with butylbenzyl phthalate] affects the expression of PDE1B mRNA (PMID 39150890)
- [diethyl phthalate co-treated with Diethylhexyl Phthalate co-treated with diisononyl phthalate co-treated with Dibutyl Phthalate co-treated with the compound co-treated with butylbenzyl phthalate] affects the expression of PDE3A mRNA (PMID 39150890)
- [diethyl phthalate co-treated with Diethylhexyl Phthalate co-treated with diisononyl phthalate co-treated with Dibutyl Phthalate co-treated with the compound co-treated with butylbenzyl phthalate] affects the expression of PDE3B mRNA (PMID 39150890)
- [diethyl phthalate co-treated with Diethylhexyl Phthalate co-treated with diisononyl phthalate co-treated with Dibutyl Phthalate co-treated with the compound co-treated with butylbenzyl phthalate] affects the expression of PDE4B mRNA (PMID 39150890)
- [diethyl phthalate co-treated with Diethylhexyl Phthalate co-treated with diisononyl phthalate co-treated with Dibutyl Phthalate co-treated with the compound co-treated with butylbenzyl phthalate] affects the expression of PDE4D mRNA (PMID 39150890)
- [diethyl phthalate co-treated with Diethylhexyl Phthalate co-treated with Dibutyl Phthalate co-treated with the compound co-treated with diisononyl phthalate co-treated with butylbenzyl phthalate] results in increased secretion of PDGFB protein (PMID 38954831)

Compound: diisobutyl phthalate (MeSH C025605)
